Relations of Homo sapiens LINC01181 in Comparative Toxicogenomics Database, through Pathway Commons

LINC01181 is affected by Lactic Acid [PMID 30851411]; S-(1,2-dichlorovinyl)-L-cysteine [PMID 35811015]; lipopolysaccharide [PMID 35811015].